Organism: Bos taurus
Type: enzyme
EC: 2.7.11.1
General function: Involved in ATP binding
Specific function: Displays serine/threonine-specific phosphorylation of myelin basic protein and histone (MBP) in vitro.

## Pathways
Rac 1 cell motility signaling pathway (SMP0100484); Rac 1 Cell Motility Signaling Pathway (SMP0120885)

## Associated metabolites
ADP

Protein: LIM domain kinase 2 (gene LIMK2, UniProt Q32L23, BMDBP01167)